A compound

Properties
* Formula: C28H44N7O18P3S
* Exact mass: 891.1676
* Mol weight: 891.67

Reactions
* 2-Hydroxycyclohexane-1-carbonyl-CoA + NAD+ <=> this compound + NADH + H+ (R05582, EC 1.1.1.-)
* this compound + H2O <=> Pimeloyl-CoA (R05592, EC 3.1.2.-)

Pathways
* Benzoate degradation (map00362)
* Metabolic pathways (map01100)
* Microbial metabolism in diverse environments (map01120)
* Degradation of aromatic compounds (map01220)

Modules
* Benzoate degradation, cyclohexanecarboxylic acid =>pimeloyl-CoA (M00540)

Classification
* Lipids > FA  Fatty acyls > FA07 Fatty esters > FA0705 Fatty acyl CoAs

This compound is 2-Oxocyclohexane-1-carbonyl-CoA.
KEGG compound C09813
Also called: 2-Ketocyclohexane-1-carboxyl-CoA

Cross-references
* PubChem: 12001
* ChEBI: 27664
* LIPIDMAPS: LMFA07050193
* J-GLOBAL: J2.771.174J
